Relations of Homo sapiens DNAJC13 in Comparative Toxicogenomics Database, through Pathway Commons
Pathway Commons computed the links between genes from records about chemicals. Many just mean that two genes share a chemical or a treatment in the cited papers.

DNAJC13 has its state changed by AQP7 [PMID 11972053, 32406909]; AQP9 [PMID 11972053, 19341753, 32406909]; AS3MT [PMID 28537708, 32406909]; CTSL [PMID 23968587, 32406909]; GSTO1 [PMID 16930657, 32406909]; PNP [PMID 12928150, 19248796, 32406909]; SLCO1B1 [PMID 16479312, 32406909].
DNAJC13 is affected by (-)-epigallocatechin 3-gallate [PMID 22079256]; 2,2',4,4'-Tetrabromodiphenyl ether [PMID 31675489]; 2,4-dibromophenyl 2,4,6-tribromophenyl ether [PMID 31675489]; 3,3',5,5'-tetrabromobisphenol A [PMID 31675489]; CGP 52608 [PMID 28238834]; N(alpha)-methyl-L-tryptophan [PMID 31054353]; Salinomycin [PMID 19682730]; acrolein [PMID 32699268]; aflatoxin B1 [PMID 27153756]; all-trans-retinoic acid [PMID 33167477]; alpha-pinene [PMID 32699268]; arsenite(3-) [PMID 32406909]; bisphenol A [PMID 29275510, 31675489, 32145629]; bisphenol F [PMID 34186270]; decabromodiphenyl ether [PMID 31675489]; geldanamycin [PMID 26705709]; ivermectin [PMID 32959892]; ozone [PMID 32699268]; paracetamol [PMID 21420995]; perfluorooctane-1-sulfonic acid [PMID 27153767, 37528559]; potassium chromate [PMID 22079256]; sunitinib [PMID 31533062]; temozolomide [PMID 31758290]; thimerosal [PMID 27188386]; torcetrapib [PMID 23228038].
DNAJC13 is affected by urethane [PMID 28818685]; volatile organic compound [PMID 32699268].
DNAJC13 is in a complex with G3BP1; RORA.